BMAL1 (Homo sapiens): relations recorded in PhosphoSitePlus

BMAL1 has its phosphorylation controlled by ATM [PMID 36725890]; GSK3B [PMID 20049328].